Compound: (E)-2-(Methoxycarbonylmethyl)butenedioate
KEGG compound C11515
Also called: (2E)-2-(Methoxycarbonylmethyl)but-2-enedioic acid

[Properties]
- Formula: C7H8O6
- Exact mass: 188.0321
- Mol weight: 188.13

[Reactions]
- S-Adenosyl-L-methionine + trans-Aconitate <=> S-Adenosyl-L-homocysteine + (E)-2-(Methoxycarbonylmethyl)butenedioate (R05764, EC 2.1.1.145)

[Classification]
- Lipids > FA  Fatty acyls > FA01 Fatty Acids and Conjugates > FA0102 Branched fatty acids

[Cross-references]
- PubChem: 13685
- LIPIDMAPS: LMFA01020393
- PDB-CCD: T8N[PDBj]
- NIKKAJI: J2.774.838D
